Synthesis of bacteriochlorophylls c, d, e, and f from chlorophyllide a
Biosynthesis of the modified tetrapyrroles—the pigments of life. Donald A. Bryant, et al. J Biol Chem. 2020 May 15;295(20):6888-6925. PMC7242693, F12

Synthesis of bacteriochlorophylls c, d, e, and f from chlorophyllide a. Purified BciD is active with both BChlide d and BChlide c as substrates. The conversion of the C7 methyl group to a formyl group proceeds via a geminal diol intermediate that spontaneously dehydrates to produce the formyl group. Esterifying alcohols are added by BchK in all cases. BChls c and d are characteristically found in green-colored green bacteria, whereas BChls e and f are produced by brown-colored green sulfur bacteria. Note that BChl f has not been observed in nature; however, it has been generated by mutation of bchU in C. limnaeum and can still produce functional chlorosomes (see section “Chlorobium Chls: BChls c, d, e, and f” for more details). In green sulfur bacteria, the esterifying alcohols of BChls c, d, e, and f are usually farnesol (F) (see inset, showing a farnesol group attached to ring D of a partial macrocycle). However, in members of the Chloroflexi and C. thermophilum, the esterifying alcohols are often highly variable and are frequently straight-chain alcohols or geranylgeraniol and its reduction products. All alcohols are added by BchK enzymes that are specific to individual organisms. In green sulfur bacteria and some other green bacteria, the ethyl side chain at C8 can be methylated by BchQ to produce propyl, isobutyl, and neopentyl side chains (see inset). Similarly, the methyl group at C12 can be methylated by BchR to produce an ethyl side chain. The asterisk near the hydroxyl group at C31 indicates that this is a chiral center that is mostly R but is S when the side chains at C8 and C12 are more extensively methylated. The shaded boxes surrounding the names of some compounds coordinate with other pathway figures and the summary in .
